Organism: Burkholderia cenocepacia (strain HI2424)

Member: 8-amino-7-oxononanoate synthase, gene bioF (Bcen2424_2932), UniProt A0KB03, EC 2.3.1.47
  6-carboxyhexanoyl-[ACP] + L-alanine + H(+) = (8S)-8-amino-7-oxononanoate + holo-[ACP] + CO2 [RHEA:42288]
  Cofactors: pyridoxal 5'-phosphate
  Evidence for the pathway: by sequence model

Sub-pathway: biotin from 7,8-diaminononanoate
Step 1 of 2: ATP-dependent dethiobiotin synthetase BioD, gene bioD (Bcen2424_2933), UniProt A0KB04, EC 6.3.3.3
  (7R,8S)-7,8-diammoniononanoate + CO2 + ATP = (4R,5S)-dethiobiotin + ADP + phosphate + 3 H(+) [RHEA:15805]
  Cofactors: Mg(2+)
  Location: Cytoplasm
  Function: Catalyzes a mechanistically unusual reaction, the ATP-dependent insertion of CO2 between the N7 and N8 nitrogen atoms of 7,8-diaminopelargonic acid (DAPA, also called 7,8-diammoniononanoate) to form a ureido ring.
  Evidence for the pathway: by sequence model
Step 2 of 2: Biotin synthase, gene bioB (Bcen2424_2934), UniProt A0KB05, EC 2.8.1.6
  (4R,5S)-dethiobiotin + (sulfur carrier)-SH + 2 reduced [2Fe-2S]-[ferredoxin] + 2 S-adenosyl-L-methionine = (sulfur carrier)-H + biotin + 2 5'-deoxyadenosine + 2 L-methionine + 2 oxidized [2Fe-2S]-[ferredoxin] [RHEA:22060]
  Cofactors: [4Fe-4S] cluster, [2Fe-2S] cluster
  Evidence for the pathway: by sequence model

Pathway: biotin biosynthesis (cofactor biosynthesis) in Burkholderia cenocepacia (strain HI2424).
